Equation: phenazine-1-carboxylate + NADH + O2 + 2 H(+) = 1-hydroxyphenazine + CO2 + NAD(+) + H2O
Left side:
- phenazine-1-carboxylate: CHEBI:62248; formula C13H7N2O2, charge -1; SMILES O=C([O-])c1cccc2nc3ccccc3nc12
- NADH [NADH(2−)]: CHEBI:57945; formula C21H27N7O14P2, charge -2; SMILES NC(=O)C1=CN([C@@H]2O[C@H](COP(=O)([O-])OP(=O)([O-])OC[C@H]3O[C@@H](n4cnc5c(N)ncnc54)[C@H](O)[C@@H]3O)[C@@H](O)[C@H]2O)C=CC1
- O2 [dioxygen]: CHEBI:15379; formula O2, charge 0; SMILES O=O
- 2 x H(+) [hydron]: CHEBI:15378; formula H, charge 1; SMILES [H+]
Right side:
- 1-hydroxyphenazine: CHEBI:62216; formula C12H8N2O, charge 0; SMILES Oc1cccc2nc3ccccc3nc12
- CO2 [carbon dioxide]: CHEBI:16526; formula CO2, charge 0; SMILES O=C=O
- NAD(+) [NAD(1−)]: CHEBI:57540; formula C21H26N7O14P2, charge -1; SMILES NC(=O)c1ccc[n+]([C@@H]2O[C@H](COP(=O)([O-])OP(=O)([O-])OC[C@H]3O[C@@H](n4cnc5c(N)ncnc54)[C@H](O)[C@@H]3O)[C@@H](O)[C@H]2O)c1
- H2O [water]: CHEBI:15377; formula H2O, charge 0; SMILES O
Reaction SMILES (left to right): O=C([O-])C1=CC=C/C2=N/C3=C(C=CC=C3)/N=C\12.NC(=O)C1=CN([C@@H]2O[C@H](COP(=O)([O-])OP(=O)([O-])OC[C@H]3O[C@@H](N4C=NC5=C4N=CN=C5N)[C@H](O)[C@@H]3O)[C@@H](O)[C@H]2O)C=CC1.O=O.[H+].[H+]>>OC1=CC=CC2=NC3=CC=CC=C3N=C12.O=C=O.NC(=O)C1=CC=C[N+]([C@@H]2O[C@H](COP(=O)([O-])OP(=O)([O-])OC[C@H]3O[C@@H](N4C=NC5=C4N=CN=C5N)[C@H](O)[C@@H]3O)[C@@H](O)[C@H]2O)=C1.[H]O[H]
Status: approved, chemically balanced.

Enzymes curated in Swiss-Prot (1 proteins, 1 organisms):
- Lysobacter antibioticus: phzS (A0A172J1S0; physiological direction left-to-right; experimental; PMID:29510028)

Literature: PMID:17253782, PMID:11591691, PMID:18416536

Enzyme classification: EC 1.14.13.218, 5-methylphenazine-1-carboxylate 1-monooxygenase
Gene Ontology function: GO:0102169 5-methylphenazine-1-carboxylate 1-monooxygenase (NADH) activity
Cross-references: MetaCyc RXN-17175; KEGG R11578
Rhea entry RHEA:53868.
